HSD17B2 (17-beta-hydroxysteroid dehydrogenase type 2, P37059), Homo sapiens
============================================================

Lipid metabolism enzyme curated in SwissLipids (SLP:000001217). Curated reactions: 4.

1. 17beta-estradiol + NAD+ => NADH + estrone + H+ (RHEA:24613)
2. testosterone + NAD+ => H+ + NADH + androstenedione (RHEA:14930)
3. NAD+ + 17beta-hydroxy-5alpha-androstan-3-one => NADH + 5alpha-androstane-3,17-dione + H+ (RHEA:41993)
4. NAD+ + (20S)-20-hydroxypregn-4-en-3-one => progesterone + H+ + NADH (RHEA:42109)